Caspeta2012 - Genome-scale metabolic network of Pichia stipitis (iSS884) (BioModels MODEL1507180022): Reactions with no subsystem (part 4 of 8)
Organism: Scheffersomyces stipitis
1086 reactions and 806 genes.

403. Steryl ester hydrolase
   H2O_H2O + Zymosterol ester → 0.1265 (9Z,12Z,15Z)-Octadecatrienoic acid_C18H30O2 + 0.167 Hexadecanoic acid_C16H32O2 + 0.0305 Octadecanoic acid_C18H36O2 + 0.3415 (9Z)-Octadecenoic acid_C18H34O2 + 0.293 (9Z,12Z)-Octadecadienoic acid_C18H32O2 + 1,2-Diacyl-sn-glycerol_C5H6O5R2  (cytosol)
   Genes: PICST_32254

404. Acyl-CoA:cholesterol O-acyltransferase
   0.167 Palmitoyl-CoA_C37H66N7O17P3S + 0.3415 (9Z)-Octadecenoyl-CoA_C39H68N7O17P3S + 0.293 (9Z,12Z)-Octadecadienoyl-CoA_C39H66N7O17P3S + 0.1265 (9Z,12Z,15Z)-Octadecatrienoyl-CoA_C39H64N7O17P3S + 0.0305 Stearoyl-CoA_C39H70N7O17P3S + Ergosterol_C28H44O → Ergosterol ester + CoA_C21H36N7O16P3S  (cytosol)
   Genes: PICST_33115

405. Steryl ester hydrolase
   H2O_H2O + Ergosterol ester → 0.1265 (9Z,12Z,15Z)-Octadecatrienoic acid_C18H30O2 + 0.167 Hexadecanoic acid_C16H32O2 + 0.0305 Octadecanoic acid_C18H36O2 + 0.3415 (9Z)-Octadecenoic acid_C18H34O2 + 0.293 (9Z,12Z)-Octadecadienoic acid_C18H32O2 + 1,2-Diacyl-sn-glycerol_C5H6O5R2  (cytosol)
   Genes: PICST_32254

406. Acyl-CoA:cholesterol O-acyltransferase
   0.167 Palmitoyl-CoA_C37H66N7O17P3S + 0.3415 (9Z)-Octadecenoyl-CoA_C39H68N7O17P3S + 0.293 (9Z,12Z)-Octadecadienoyl-CoA_C39H66N7O17P3S + 0.1265 (9Z,12Z,15Z)-Octadecatrienoyl-CoA_C39H64N7O17P3S + 0.0305 Stearoyl-CoA_C39H70N7O17P3S + Episterol_C28H46O → Episterol ester + CoA_C21H36N7O16P3S  (cytosol)
   Genes: PICST_33115

407. Steryl ester hydrolase
   H2O_H2O + Episterol ester → 0.1265 (9Z,12Z,15Z)-Octadecatrienoic acid_C18H30O2 + 0.167 Hexadecanoic acid_C16H32O2 + 0.0305 Octadecanoic acid_C18H36O2 + 0.3415 (9Z)-Octadecenoic acid_C18H34O2 + 0.293 (9Z,12Z)-Octadecadienoic acid_C18H32O2 + 1,2-Diacyl-sn-glycerol_C5H6O5R2  (cytosol)
   Genes: PICST_32254

408. Acyl-CoA:cholesterol O-acyltransferase
   0.167 Palmitoyl-CoA_C37H66N7O17P3S + 0.3415 (9Z)-Octadecenoyl-CoA_C39H68N7O17P3S + 0.293 (9Z,12Z)-Octadecadienoyl-CoA_C39H66N7O17P3S + 0.1265 (9Z,12Z,15Z)-Octadecatrienoyl-CoA_C39H64N7O17P3S + 0.0305 Stearoyl-CoA_C39H70N7O17P3S + Fecosterol_C28H46O → Fecosterol ester + CoA_C21H36N7O16P3S  (cytosol)
   Genes: PICST_33115

409. Steryl ester hydrolase
   H2O_H2O + Fecosterol ester → 0.1265 (9Z,12Z,15Z)-Octadecatrienoic acid_C18H30O2 + 0.167 Hexadecanoic acid_C16H32O2 + 0.0305 Octadecanoic acid_C18H36O2 + 0.3415 (9Z)-Octadecenoic acid_C18H34O2 + 0.293 (9Z,12Z)-Octadecadienoic acid_C18H32O2 + 1,2-Diacyl-sn-glycerol_C5H6O5R2  (cytosol)
   Genes: PICST_32254

410. Acyl-CoA:cholesterol O-acyltransferase
   0.167 Palmitoyl-CoA_C37H66N7O17P3S + 0.3415 (9Z)-Octadecenoyl-CoA_C39H68N7O17P3S + 0.293 (9Z,12Z)-Octadecadienoyl-CoA_C39H66N7O17P3S + 0.1265 (9Z,12Z,15Z)-Octadecatrienoyl-CoA_C39H64N7O17P3S + 0.0305 Stearoyl-CoA_C39H70N7O17P3S + Lanosterol_C30H50O → Lanosterol ester + CoA_C21H36N7O16P3S  (cytosol)
   Genes: PICST_33115

411. Steryl ester hydrolase
   H2O_H2O + Lanosterol ester → 0.1265 (9Z,12Z,15Z)-Octadecatrienoic acid_C18H30O2 + 0.167 Hexadecanoic acid_C16H32O2 + 0.0305 Octadecanoic acid_C18H36O2 + 0.3415 (9Z)-Octadecenoic acid_C18H34O2 + 0.293 (9Z,12Z)-Octadecadienoic acid_C18H32O2 + 1,2-Diacyl-sn-glycerol_C5H6O5R2  (cytosol)
   Genes: PICST_32254

412. Acyl-CoA:glycerone-phosphate O-acyltransferase
   0.167 Palmitoyl-CoA_C37H66N7O17P3S + 0.3415 (9Z)-Octadecenoyl-CoA_C39H68N7O17P3S + 0.293 (9Z,12Z)-Octadecadienoyl-CoA_C39H66N7O17P3S + 0.1265 (9Z,12Z,15Z)-Octadecatrienoyl-CoA_C39H64N7O17P3S + 0.0305 Stearoyl-CoA_C39H70N7O17P3S + Glycerone phosphate_C3H7O6P → Acylglycerone phosphate_C4H6O7PR + CoA_C21H36N7O16P3S  (cytosol)
   Genes: PICST_45343 or PICST_81897

413. ATP diphosphate-lyase (cyclizing; 3',5'-cyclic-AMP-forming)
   ATP_C10H16N5O13P3 ⇌ 3',5'-Cyclic AMP_C10H12N5O6P + Diphosphate_P2H4O7  (cytosol)
   Genes: PICST_67440

414. adenosine 3',5'-phosphate 5'-nucleotidohydrolase
   3',5'-Cyclic AMP_C10H12N5O6P + H2O_H2O → AMP_C10H14N5O7P  (cytosol)
   Genes: PICST_78746

415. Phenylacetaldehyde:NAD+ oxidoreductase
   Phenylacetaldehyde_C8H8O + H2O_H2O + NAD+_C21H28N7O14P2 → Phenylacetic acid_C8H8O2 + NADH_C21H29N7O14P2 + H+_H  (cytosol)
   Genes: PICST_63844

416. unclear reaction
   Phenylacetic acid_C8H8O2 → 4-Hydroxyphenylacetate_C8H8O3  (cytosol)

417. L-Aspartate-4-semialdehyde:NADP+ oxidoreductase (phosphorylating)
   NADPH_C21H30N7O17P3 + 4-Phospho-L-aspartate_C4H8NO7P + H+_H → NADP+_C21H29N7O17P3 + L-Aspartate 4-semialdehyde_C4H7NO3 + Orthophosphate_H3PO4  (cytosol)
   Genes: PICST_89195

418. hexadecanal:NADP+ delta2-oxidoreductase
   NADPH_C21H30N7O17P3 + H+_H + Hexadecenal_C16H30O → NADP+_C21H29N7O17P3 + Hexadecanal_C16H32O  (cytosol)

419. hexadecanal:NADP+ delta2-oxidoreductase
   NADPH_C21H30N7O17P3 + H+_H + Octadecenal → NADP+_C21H29N7O17P3 + Octadecanal_C18H36O  (cytosol)

420. Trans-2-enoyl-CoA reductase
   NADPH_C21H30N7O17P3 + (2E)-Octadecenoyl-[acp]_C18H33OSR + H+_H → NADP+_C21H29N7O17P3 + Stearoyl-[acp]  (cytosol)
   Genes: PICST_39084

421. (2E)-Eicosanoyl-CoA reductase
   NADPH_C21H30N7O17P3 + (2E)-Eicosanoyl-CoA + H+_H → NADP+_C21H29N7O17P3 + Eicosanoyl-CoA_C41H74N7O17P3S  (cytosol)
   Genes: PICST_39084

422. Eicosanoyl-CoA:malonyl-CoA C-acyltransferase
   Malonyl-CoA_C24H38N7O19P3S + Eicosanoyl-CoA_C41H74N7O17P3S → CO2_CO2 + 3-Docosanoyl-CoA + CoA_C21H36N7O16P3S  (cytosol)
   Genes: PICST_20287 or PICST_80911

423. (2E)-Docosanoyl-CoA reductase
   NADPH_C21H30N7O17P3 + (2E)-Docosanoyl-CoA + H+_H → NADP+_C21H29N7O17P3 + Docosanoyl-CoA_C43H78N7O17P3S  (cytosol)
   Genes: PICST_39084

424. Eicosanoyl-CoA:malonyl-CoA C-acyltransferase
   Malonyl-CoA_C24H38N7O19P3S + Docosanoyl-CoA_C43H78N7O17P3S → CO2_CO2 + 3-Tetracosanoyl-CoA + CoA_C21H36N7O16P3S  (cytosol)
   Genes: PICST_20287 or PICST_80911

425. (2E)-Docosanoyl-CoA reductase
   NADPH_C21H30N7O17P3 + (2E)-Tetracosanoyl-CoA + H+_H → NADP+_C21H29N7O17P3 + Tetracosanoyl-CoA_C45H82N7O17P3S  (cytosol)
   Genes: PICST_39084

426. Eicosanoyl-CoA:malonyl-CoA C-acyltransferase
   Malonyl-CoA_C24H38N7O19P3S + Tetracosanoyl-CoA_C45H82N7O17P3S → CO2_CO2 + 3-Hexacosanoyl-CoA + CoA_C21H36N7O16P3S  (cytosol)
   Genes: PICST_20287 or PICST_80911

427. Tetracosanoyl-CoA:Sphinganine(C20:1) N-acyltransferase
   Tetracosanoyl-CoA_C45H82N7O17P3S + Sphinganine(C20:1) → Dihydroceramide(C20:C24) + CoA_C21H36N7O16P3S  (cytosol)
   Genes: PICST_32904 or PICST_45900

428. Tetracosanoyl-CoA:Sphinganine(C18:1) N-acyltransferase
   Tetracosanoyl-CoA_C45H82N7O17P3S + Sphinganine(C18:1) → Dihydroceramide(C18:C24) + CoA_C21H36N7O16P3S  (cytosol)
   Genes: PICST_32904 or PICST_45900

429. Tetracosanoyl-CoA:Sphinganine(C18:1) N-acyltransferase
   Tetracosanoyl-CoA_C45H82N7O17P3S + Phytosphingosine(C18:1) → Phytoceramide(C18:C24) + CoA_C21H36N7O16P3S  (cytosol)
   Genes: PICST_32904 or PICST_45900

430. Phytoceramide(C18:C24) amidohydrolase
   H2O_H2O + Phytoceramide(C18:C24) ⇌ Phytosphingosine(C18:1)  (cytosol)
   Genes: PICST_63351

431. Hexacosanoyl-CoA:Sphinganine(C18:1) N-acyltransferase
   Hexacosanoyl-CoA + Phytosphingosine(C18:1) → Phytoceramide(C18:C26) + CoA_C21H36N7O16P3S  (cytosol)
   Genes: PICST_32904 or PICST_45900

432. Phytoceramide(C18:C24) amidohydrolase
   H2O_H2O + Phytoceramide(C18:C26) ⇌ Phytosphingosine(C18:1)  (cytosol)
   Genes: PICST_63351

433. ATP:Phytosphingosine(C20:1) 1-phosphotransferase
   ATP_C10H16N5O13P3 + Phytosphingosine(C18:1) → ADP_C10H15N5O10P2 + Phytosphingosine(C18:1) 1-phosphate  (cytosol)
   Genes: PICST_54239

434. Tetracosanoyl-CoA:Sphinganine(C20:1) N-acyltransferase
   Tetracosanoyl-CoA_C45H82N7O17P3S + Phytosphingosine(C20:1) → Phytoceramide(C20:C24) + CoA_C21H36N7O16P3S  (cytosol)
   Genes: PICST_32904 or PICST_45900

435. Phytoceramide(C20:C24) amidohydrolase
   H2O_H2O + Phytoceramide(C20:C24) ⇌ Phytosphingosine(C20:1)  (cytosol)
   Genes: PICST_63351

436. Hexacosanoyl-CoA:Sphinganine(C20:1) N-acyltransferase
   Hexacosanoyl-CoA + Phytosphingosine(C20:1) → Phytoceramide(C20:C26) + CoA_C21H36N7O16P3S  (cytosol)
   Genes: PICST_32904 or PICST_45900

437. Phytoceramide(C20:C24) amidohydrolase
   H2O_H2O + Phytoceramide(C20:C26) ⇌ Phytosphingosine(C20:1)  (cytosol)
   Genes: PICST_63351

438. ATP:Phytosphingosine(C20:1) 1-phosphotransferase
   ATP_C10H16N5O13P3 + Phytosphingosine(C20:1) → ADP_C10H15N5O10P2 + Phytosphingosine(C20:1) 1-phosphate  (cytosol)
   Genes: PICST_54239

439. (2E)-Docosanoyl-CoA reductase
   NADPH_C21H30N7O17P3 + (2E)-Hexacosanoyl-CoA + H+_H → NADP+_C21H29N7O17P3 + Hexacosanoyl-CoA  (cytosol)
   Genes: PICST_39084

440. Hexacosanoyl-CoA:Sphinganine(C20:1) N-acyltransferase
   Hexacosanoyl-CoA + Sphinganine(C20:1) → Dihydroceramide(C20:C26) + CoA_C21H36N7O16P3S  (cytosol)
   Genes: PICST_32904 or PICST_45900

441. Hexacosanoyl-CoA:Sphinganine(C18:1) N-acyltransferase
   Hexacosanoyl-CoA + Sphinganine(C18:1) → Dihydroceramide(C18:C26) + CoA_C21H36N7O16P3S  (cytosol)
   Genes: PICST_32904 or PICST_45900

442. 4,4-dimethyl-5a-cholesta-8,24-dien-3b-ol:NADP+ D14-oxidoreductase
   NADPH_C21H30N7O17P3 + H+_H + 4,4-Dimethyl-5alpha-cholesta-8,14,24-trien-3beta-ol_C29H46O → NADP+_C21H29N7O17P3 + 14-Demethyllanosterol_C29H48O  (cytosol)
   Genes: PICST_29811 or PICST_36016

443. ERG4
   NADPH_C21H30N7O17P3 + H+_H + Ergosta-5,7,22,24(28)-tetraen-3beta-ol_C28H42O → NADP+_C21H29N7O17P3 + Ergosterol_C28H44O  (cytosol)
   Genes: PICST_29811 or PICST_44816

444. 5-methyltetrahydrofolate:NADP+ oxidoreductase
   NADPH_C21H30N7O17P3 + 5,10-Methylenetetrahydrofolate_C20H23N7O6 + H+_H → NADP+_C21H29N7O17P3 + 5-Methyltetrahydrofolate_C20H25N7O6  (cytosol)
   Genes: PICST_71674 and PICST_83803

445. 5-Methyltetrahydrofolate:L-homocysteine S-methyltransferase
   L-Homocysteine_C4H9NO2S + 5-Methyltetrahydrofolate_C20H25N7O6 → Tetrahydrofolate_C19H23N7O6 + L-Methionine_C5H11NO2S  (cytosol)

446. 5,10-Methylenetetrahydrofolate:glycine hydroxymethyltransferase
   Glycine_C2H5NO2 + 5,10-Methylenetetrahydrofolate_C20H23N7O6 + H2O_H2O ⇌ L-Serine_C3H7NO3 + Tetrahydrofolate_C19H23N7O6  (cytosol)
   Genes: PICST_67292

447. Acetyl-CoA:L-serine O-acetyltransferase
   L-Serine_C3H7NO3 + Acetyl-CoA_C23H38N7O17P3S → O-Acetyl-L-serine_C5H9NO4 + CoA_C21H36N7O16P3S  (cytosol)

448. Palmitoyl-CoA:L-serine C-palmitoyltransferase (decarboxylating)
   L-Serine_C3H7NO3 + Palmitoyl-CoA_C37H66N7O17P3S → CO2_CO2 + 3-Dehydrosphinganine(C18:1) + CoA_C21H36N7O16P3S  (cytosol)
   Genes: PICST_84331 and PICST_90811

449. L-serine hydro-lyase [adding 1-C-(indol-3-yl)glycerol 3-phosphate;
   Indoleglycerol phosphate_C11H14NO6P + L-Serine_C3H7NO3 → L-Tryptophan_C11H12N2O2 + H2O_H2O + D-Glyceraldehyde 3-phosphate_C3H7O6P  (cytosol)
   Genes: PICST_69669

450. L-tryptophan:oxygen 2,3-oxidoreductase (decyclizing)
   Oxygen_O2 + L-Tryptophan_C11H12N2O2 → L-Formylkynurenine_C11H12N2O4  (cytosol)
   Genes: PICST_87443

451. N-Formyl-L-kynurenine amidohydrolase
   L-Formylkynurenine_C11H12N2O4 + H2O_H2O → Formate_CH2O2 + L-Kynurenine_C10H12N2O3  (cytosol)

452. L-Kynurenine hydrolase
   L-Kynurenine_C10H12N2O3 + H2O_H2O → L-Alanine_C3H7NO2 + Anthranilate_C7H7NO2  (cytosol)
   Genes: PICST_55542

453. L-Valine:pyruvate aminotransferase
   L-Valine_C5H11NO2 + Pyruvate_C3H4O3 ⇌ L-Alanine_C3H7NO2 + 3-Methyl-2-oxobutanoic acid_C5H8O3  (cytosol)
   Genes: PICST_28702 or PICST_34099 or PICST_89470

454. L-Alanine:tRNA(Ala) ligase (AMP-forming)
   L-Alanine_C3H7NO2 + tRNA(Ala) + ATP_C10H16N5O13P3 → AMP_C10H14N5O7P + L-Alanyl-tRNA + Diphosphate_P2H4O7  (cytosol)
   Genes: PICST_88206

455. 5,10-Methylenetetrahydrofolate:3-methyl-2-oxobutanoate
   5,10-Methylenetetrahydrofolate_C20H23N7O6 + H2O_H2O + 3-Methyl-2-oxobutanoic acid_C5H8O3 → Tetrahydrofolate_C19H23N7O6 + 2-Dehydropantoate_C6H10O4  (cytosol)
   Genes: PICST_38073

456. acetyl-CoA:3-methyl-2-oxobutanoate C-acetyltransferase
   H2O_H2O + Acetyl-CoA_C23H38N7O17P3S + 3-Methyl-2-oxobutanoic acid_C5H8O3 → (2S)-2-Isopropylmalate_C7H12O5 + CoA_C21H36N7O16P3S  (cytosol)
   Genes: PICST_68770 or PICST_89189

457. 2-Isopropylmalate hydro-lyase
   (2S)-2-Isopropylmalate_C7H12O5 ⇌ 2-Isopropylmaleate_C7H10O4 + H2O_H2O  (cytosol)
   Genes: PICST_68659

458. 3-Isopropylmalate hydro-lyase
   2-Isopropylmaleate_C7H10O4 + H2O_H2O ⇌ (2R,3S)-3-Isopropylmalate_C7H12O5  (cytosol)
   Genes: PICST_68659

459. L-Aspartic acid:oxygen oxidoreductase (deaminating)
   Oxygen_O2 + L-Aspartate_C4H7NO4 + H2O_H2O → H2O2_H2O2 + NH3_NH3 + Oxaloacetate_C4H4O5  (cytosol)
   Genes: PICST_33517

460. ATP:oxaloacetate carboxy-lyase
   ATP_C10H16N5O13P3 + Oxaloacetate_C4H4O5 → CO2_CO2 + ADP_C10H15N5O10P2 + Phosphoenolpyruvate_C3H5O6P  (cytosol)
   Genes: PICST_71471

461. Phosphoenolpyruvate:3-phosphoshikimate
   Shikimate 3-phosphate_C7H11O8P + Phosphoenolpyruvate_C3H5O6P → 5-O-(1-Carboxyvinyl)-3-phosphoshikimate_C10H13O10P + Orthophosphate_H3PO4  (cytosol)
   Genes: PICST_89141

462. 5-O-(1-Carboxyvinyl)-3-phosphoshikimate phosphate-lyase
   5-O-(1-Carboxyvinyl)-3-phosphoshikimate_C10H13O10P → Chorismate_C10H10O6 + Orthophosphate_H3PO4  (cytosol)
   Genes: PICST_90939

463. chorismate:L-glutamine aminotransferase
   L-Glutamine_C5H10N2O3 + Chorismate_C10H10O6 → L-Glutamate_C5H9NO4 + 4-Amino-4-deoxychorismate_C10H11NO5  (cytosol)
   Genes: PICST_74393

464. 7,8-dihydropteroate:L-glutamate ligase (ADP-forming)
   L-Glutamate_C5H9NO4 + Dihydropteroate_C14H14N6O3 + ATP_C10H16N5O13P3 → Dihydrofolate_C19H21N7O6 + ADP_C10H15N5O10P2 + Orthophosphate_H3PO4  (cytosol)
   Genes: PICST_47181 or PICST_71737

465. L-glutamate:L-cysteine gamma-ligase (ADP-forming)
   L-Glutamate_C5H9NO4 + L-Cysteine_C3H7NO2S + ATP_C10H16N5O13P3 → gamma-L-Glutamyl-L-cysteine_C8H14N2O5S + ADP_C10H15N5O10P2 + Orthophosphate_H3PO4  (cytosol)
   Genes: PICST_62151

466. (5-L-Glutamyl)-L-amino-acid 5-glutamyltransferase (cyclizing)
   gamma-L-Glutamyl-L-cysteine_C8H14N2O5S ⇌ L-Cysteine_C3H7NO2S + 5-Oxoproline_C5H7NO3  (cytosol)

467. L-Cysteine:tRNA(Cys) ligase (AMP-forming)
   L-Cysteine_C3H7NO2S + tRNA(Cys) + ATP_C10H16N5O13P3 → AMP_C10H14N5O7P + L-Cysteinyl-tRNA(Cys) + Diphosphate_P2H4O7  (cytosol)
   Genes: PICST_81289

468. 5-oxo-L-proline amidohydrolase (ATP-hydrolysing)
   5-Oxoproline_C5H7NO3 + ATP_C10H16N5O13P3 + 2 H2O_H2O → L-Glutamate_C5H9NO4 + ADP_C10H15N5O10P2 + Orthophosphate_H3PO4  (cytosol)
   Genes: PICST_29736 or PICST_81320 or PICST_86944

469. gamma-L-glutamyl-L-cysteine:glycine ligase (ADP-forming)
   Glycine_C2H5NO2 + gamma-L-Glutamyl-L-cysteine_C8H14N2O5S + ATP_C10H16N5O13P3 → Glutathione_C10H17N3O6S + ADP_C10H15N5O10P2 + Orthophosphate_H3PO4  (cytosol)
   Genes: PICST_43206

470. (R)-S-Lactoylglutathione methylglyoxal-lyase (isomerizing)
   (R)-S-Lactoylglutathione_C13H21N3O8S ⇌ Glutathione_C10H17N3O6S + Methylglyoxal_C3H4O2  (cytosol)
   Genes: PICST_64811

471. 4-amino-4-deoxychorismate pyruvate-lyase
   4-Amino-4-deoxychorismate_C10H11NO5 → 4-Aminobenzoate_C7H7NO2 + Pyruvate_C3H4O3  (cytosol)

472. 2-Amino-4-hydroxy-6-hydroxymethyl-7,8-dihydropteridine:4-
   2-Amino-4-hydroxy-6-hydroxymethyl-7,8-dihydropteridine_C7H9N5O2 + 4-Aminobenzoate_C7H7NO2 → Dihydropteroate_C14H14N6O3 + H2O_H2O  (cytosol)
   Genes: PICST_66087

473. methylamine:oxygen oxidoreductase (deaminating) (copper-containing)
   Oxygen_O2 + H2O_H2O + Methylamine_CH5N → H2O2_H2O2 + NH3_NH3 + Formaldehyde_CH2O  (cytosol)
   Genes: PICST_55523 and PICST_83878

474. primary-amine oxidase
   Oxygen_O2 + Cadaverine_C5H14N2 + H2O_H2O → H2O2_H2O2 + NH3_NH3 + 5-Aminopentanal_C5H11NO  (cytosol)
   Genes: PICST_55523 or PICST_83878

475. primary-amine oxidase
   Oxygen_O2 + 1,3-Diaminopropane_C3H10N2 + H2O_H2O → H2O2_H2O2 + NH3_NH3 + 3-Aminopropanal_C3H7NO  (cytosol)
   Genes: PICST_55523 or PICST_83878

476. glycine:oxygen oxidoreductase (deaminating);
   Oxygen_O2 + Glycine_C2H5NO2 + H2O_H2O → H2O2_H2O2 + NH3_NH3 + Glyoxylate_C2H2O3  (cytosol)
   Genes: PICST_57912 or PICST_83340

477. L-1-Pyrroline-3-hydroxy-5-carboxylate:NAD+ oxidoreductase
   L-1-Pyrroline-3-hydroxy-5-carboxylate_C5H7NO3 + 2 H2O_H2O + NAD+_C21H28N7O14P2 → L-erythro-4-Hydroxyglutamate_C5H9NO5 + NADH_C21H29N7O14P2 + H+_H  (cytosol)
   Genes: PICST_55391

478. FMNH2:NADP+ oxidoreductase
   NADPH_C21H30N7O17P3 + H+_H + FMN_C17H21N4O9P → NADP+_C21H29N7O17P3 + Reduced FMN_C17H23N4O9P  (cytosol)

479. trypanathione:NADP+ oxidoreductase
   NADPH_C21H30N7O17P3 + Trypanothione disulfide_C27H47N9O10S2 + H+_H → NADP+_C21H29N7O17P3 + Trypanothione_C27H49N9O10S2  (cytosol)

480. trypanothione:hydroperoxide oxidoreductase
   Trypanothione_C27H49N9O10S2 + ROOH_HO2R → Trypanothione disulfide_C27H47N9O10S2 + ROH_HOR + H2O_H2O  (cytosol)
   Genes: PICST_73480 or PICST_77026 or PICST_70431

481. spermidine:oxygen oxidoreductase (spermidine-forming)
   Oxygen_O2 + Spermine_C10H26N4 + H2O_H2O → H2O2_H2O2 + Spermidine_C7H19N3 + 3-Aminopropanal_C3H7NO  (cytosol)

482. Spermidine:(acceptor) oxidoreductase
   Oxygen_O2 + Spermidine_C7H19N3 + H2O_H2O → H2O2_H2O2 + 1,3-Diaminopropane_C3H10N2 + 4-Aminobutyraldehyde_C4H9NO  (cytosol)

483. S-adenosylmethioninamine:spermidine 3-aminopropyltransferase
   S-Adenosylmethioninamine_C14H23N6O3S + Spermidine_C7H19N3 → 5'-Methylthioadenosine_C11H15N5O3S + Spermine_C10H26N4  (cytosol)
   Genes: PICST_40259 or PICST_84352

484. hypotaurine:NAD+ oxidoreductase
   H2O_H2O + NAD+_C21H28N7O14P2 + Hypotaurine_C2H7NO2S → NADH_C21H29N7O14P2 + H+_H + Taurine_C2H7NO3S  (cytosol)

485. Hydrogen-sulfide:ferredoxin oxidoreductase
   Sulfite_H2SO3 + 6 Reduced ferredoxin + 6 H+_H → Hydrogen sulfide_H2S + 3 H2O_H2O + 6 Oxidized ferredoxin  (cytosol)
   Genes: PICST_67906

486. O-acetyl-L-homoserine:hydrogen sulfide
   Hydrogen sulfide_H2S + O-Acetyl-L-homoserine_C6H11NO4 → Acetate_C2H4O2 + L-Homocysteine_C4H9NO2S  (cytosol)
   Genes: PICST_31162

487. L-serine hydro-lyase (adding homocysteine; L-cystathionine-forming)
   L-Serine_C3H7NO3 + L-Homocysteine_C4H9NO2S → L-Cystathionine_C7H14N2O4S + H2O_H2O  (cytosol)
   Genes: PICST_77227

488. Dodecanoyl-[acyl-carrier-protein] hydrolase
   Dodecanoyl-[acyl-carrier protein]_C12H23OSR + H2O_H2O → Acyl-carrier protein_HSR + Dodecanoic acid_C12H24O2  (cytosol)
   Genes: PICST_80966 and PICST_85125

489. Oleoyl-[acyl-carrier protein] hydrolase
   Hexadecanoyl-[acp]_C16H31OSR + H2O_H2O → Hexadecanoic acid_C16H32O2 + Acyl-carrier protein_HSR  (cytosol)
   Genes: PICST_80966 and PICST_85125

490. 5-phosphoribosylamine:diphosphate phospho-alpha-D-ribosyltransferase
   5-Phospho-alpha-D-ribose 1-diphosphate_C5H13O14P3 + L-Glutamine_C5H10N2O3 + H2O_H2O → L-Glutamate_C5H9NO4 + 5-Phosphoribosylamine_C5H12NO7P + Diphosphate_P2H4O7  (cytosol)
   Genes: PICST_78788

491. 5-Phospho-D-ribosylamine:glycine ligase (ADP-forming)
   5-Phosphoribosylamine_C5H12NO7P + Glycine_C2H5NO2 + ATP_C10H16N5O13P3 → 5'-Phosphoribosylglycinamide_C7H15N2O8P + ADP_C10H15N5O10P2 + Orthophosphate_H3PO4  (cytosol)
   Genes: PICST_78660

492. 10-Formyltetrahydrofolate:5'-phosphoribosylglycinamide
   10-Formyltetrahydrofolate_C20H23N7O7 + 5'-Phosphoribosylglycinamide_C7H15N2O8P → Tetrahydrofolate_C19H23N7O6 + 5'-Phosphoribosyl-N-formylglycinamide_C8H15N2O9P  (cytosol)
   Genes: PICST_34864

493. 5'-Phosphoribosylformylglycinamide:L-glutamine amido-ligase
   L-Glutamine_C5H10N2O3 + 5'-Phosphoribosyl-N-formylglycinamide_C8H15N2O9P + ATP_C10H16N5O13P3 + H2O_H2O → L-Glutamate_C5H9NO4 + 2-(Formamido)-N1-(5'-phosphoribosyl)acetamidine_C8H16N3O8P + ADP_C10H15N5O10P2 + Orthophosphate_H3PO4  (cytosol)
   Genes: PICST_75569

494. 2-(Formamido)-N1-(5-phosphoribosyl)acetamidine cyclo-ligase
   2-(Formamido)-N1-(5'-phosphoribosyl)acetamidine_C8H16N3O8P + ATP_C10H16N5O13P3 → Aminoimidazole ribotide_C8H14N3O7P + ADP_C10H15N5O10P2 + Orthophosphate_H3PO4  (cytosol)
   Genes: PICST_78660

495. Phosphoenolpyruvate:D-erythrose-4-phosphate
   D-Erythrose 4-phosphate_C4H9O7P + H2O_H2O + Phosphoenolpyruvate_C3H5O6P → 2-Dehydro-3-deoxy-D-arabino-heptonate 7-phosphate_C7H13O10P + Orthophosphate_H3PO4  (cytosol)
   Genes: PICST_80434 and PICST_83093

496. 2-Dehydro-3-deoxy-D-arabino-heptonate 7-phosphate phosphate-lyase
   2-Dehydro-3-deoxy-D-arabino-heptonate 7-phosphate_C7H13O10P → 3-Dehydroquinate_C7H10O6 + Orthophosphate_H3PO4  (cytosol)
   Genes: PICST_89141

497. 3-Dehydroquinate hydro-lyase
   3-Dehydroquinate_C7H10O6 → 3-Dehydroshikimate_C7H8O5 + H2O_H2O  (cytosol)
   Genes: PICST_62322 or PICST_89141

498. porphobilinogen:(4-[2-carboxyethyl]-3-[carboxymethyl]pyrrol-2-
   H2O_H2O + 4 Porphobilinogen_C10H14N2O4 → 4 NH3_NH3 + Hydroxymethylbilane_C40H46N4O17  (cytosol)
   Genes: PICST_47071

499. Hydroxymethylbilane hydro-lyase(cyclizing)
   Hydroxymethylbilane_C40H46N4O17 → H2O_H2O + Uroporphyrinogen III_C40H44N4O16  (cytosol)
   Genes: PICST_59732

500. spontaneous conversion
   D-Glucono-1,5-lactone_C6H10O6 + H2O_H2O → D-Gluconic acid_C6H12O7  (cytosol)

501. ATP:D-Gluconate 6-phosphotransferase
   D-Gluconic acid_C6H12O7 + ATP_C10H16N5O13P3 → 6-Phospho-D-gluconate_C6H13O10P + ADP_C10H15N5O10P2  (cytosol)
   Genes: PICST_83065

502. triacylglycerol acylhydrolase
   1-Acyl-sn-glycerol 3-phosphate_C4H8O7PR + H2O_H2O → 0.1265 (9Z,12Z,15Z)-Octadecatrienoic acid_C18H30O2 + 0.167 Hexadecanoic acid_C16H32O2 + 0.0305 Octadecanoic acid_C18H36O2 + 0.3415 (9Z)-Octadecenoic acid_C18H34O2 + 0.293 (9Z,12Z)-Octadecadienoic acid_C18H32O2 + sn-Glycerol 3-phosphate_C3H9O6P  (cytosol)
   Genes: PICST_59048

503. triacylglycerol acylhydrolase
   1,2-Diacyl-sn-glycerol 3-phosphate + H2O_H2O → 0.1265 (9Z,12Z,15Z)-Octadecatrienoic acid_C18H30O2 + 0.167 Hexadecanoic acid_C16H32O2 + 0.0305 Octadecanoic acid_C18H36O2 + 0.3415 (9Z)-Octadecenoic acid_C18H34O2 + 0.293 (9Z,12Z)-Octadecadienoic acid_C18H32O2 + 1-Acyl-sn-glycerol 3-phosphate_C4H8O7PR  (cytosol)
   Genes: PICST_59048

504. 6-Phospho-D-glucono-1,5-lactone lactonohydrolase
   D-Glucono-1,5-lactone 6-phosphate_C6H11O9P + H2O_H2O → 6-Phospho-D-gluconate_C6H13O10P  (cytosol)
   Genes: PICST_60598 or PICST_82104

505. Phosphatidylethanolamine 2-acylhydrolase
   Phosphatidylethanolamine_C7H12NO8PR2 + H2O_H2O → 0.1265 (9Z,12Z,15Z)-Octadecatrienoic acid_C18H30O2 + 0.167 Hexadecanoic acid_C16H32O2 + 0.0305 Octadecanoic acid_C18H36O2 + 0.3415 (9Z)-Octadecenoic acid_C18H34O2 + 0.293 (9Z,12Z)-Octadecadienoic acid_C18H32O2 + 1-Acyl-sn-glycero-3-phosphoethanolamine_C6H13NO7PR  (cytosol)
   Genes: PICST_48846 or PICST_69971 or PICST_81360 or PICST_82807

506. Acetyl-CoA hydrolase
   H2O_H2O + Acetyl-CoA_C23H38N7O17P3S → Acetate_C2H4O2 + CoA_C21H36N7O16P3S  (cytosol)
   Genes: PICST_78208

507. acyl-ACP-hydrolase
   Hexadecenoyl-[acyl-carrier protein]_C16H29OSR + H2O_H2O → Acyl-carrier protein_HSR + (9Z)-Hexadecenoic acid_C16H30O2  (cytosol)
   Genes: PICST_80966 or PICST_85125

508. oleoyl-[acyl-carrier-protein] hydrolase
   Octadecanoyl-[acyl-carrier protein]_C18H35OSR + H2O_H2O → Acyl-carrier protein_HSR + Octadecanoic acid_C18H36O2  (cytosol)
   Genes: PICST_80966 or PICST_85125

509. long-chain fatty-acyl-acp hydrolase
   (9Z,12Z,15Z)-Octadecatrienoyl-[acp] + H2O_H2O → (9Z,12Z,15Z)-Octadecatrienoic acid_C18H30O2 + Acyl-carrier protein_HSR  (cytosol)

510. Palmitoyl-acp hydrolase
   Palmitoyl-CoA_C37H66N7O17P3S + H2O_H2O → Hexadecanoic acid_C16H32O2 + CoA_C21H36N7O16P3S  (cytosol)
   Genes: PICST_83712

511. (R)-S-Lactoylglutathione hydrolase
   H2O_H2O + (R)-S-Lactoylglutathione_C13H21N3O8S → Glutathione_C10H17N3O6S + (R)-Lactate_C3H6O3  (cytosol)
   Genes: PICST_31656

512. Hydrolases
   H2O_H2O + 5-Amino-6-(5'-phosphoribitylamino)uracil_C9H17N4O9P → Orthophosphate_H3PO4 + 5-Amino-6-(1-D-ribitylamino)uracil_C9H16N4O6  (cytosol)
   Genes: PICST_74933 or PICST_82137

513. 6,7-dimethyl-8-(1-D-ribityl)lumazine:6,7-dimethyl-8-(1-D-ribityl)lumazine 2,3-butanediyltransferase
   5-Amino-6-(1-D-ribitylamino)uracil_C9H16N4O6 + 3,4-Dihydroxy-2-butanone 4-phosphate_C4H9O6P → 2 H2O_H2O + Orthophosphate_H3PO4 + 6,7-Dimethyl-8-(1-D-ribityl)lumazine_C13H18N4O6  (cytosol)

514. thiamin monophosphate phosphohydrolase
   H2O_H2O + Thiamin monophosphate_C12H18N4O4PS → Orthophosphate_H3PO4 + Thiamine_C12H17N4OS  (cytosol)
   Genes: PICST_74933 or PICST_82137

515. ATP:thiamine diphosphotransferase
   ATP_C10H16N5O13P3 + Thiamine_C12H17N4OS → AMP_C10H14N5O7P + Thiamin diphosphate_C12H19N4O7P2S  (cytosol)
   Genes: PICST_46967 or PICST_59866

516. 2-Amino-4-hydroxy-6-(erythro-1,2,3-trihydroxypropyl)
   2-Amino-4-hydroxy-6-(erythro-1,2,3-trihydroxypropyl)dihydropteridine triphosphate_C9H16N5O13P3 + 3 H2O_H2O → 2-Amino-4-hydroxy-6-(D-erythro-1,2,3-trihydroxypropyl)-7,8- dihydropteridine_C9H13N5O4 + 3 Orthophosphate_H3PO4  (cytosol)
   Genes: PICST_43722 or PICST_82654

517. 2-Amino-4-hydroxy-6-(D-erythro-1,2,3-trihydroxypropyl)-7,8-
   2-Amino-4-hydroxy-6-(D-erythro-1,2,3-trihydroxypropyl)-7,8- dihydropteridine_C9H13N5O4 → Glycolaldehyde_C2H4O2 + 2-Amino-4-hydroxy-6-hydroxymethyl-7,8-dihydropteridine_C7H9N5O2  (cytosol)
   Genes: PICST_66087

518. ATP:2-amino-4-hydroxy-6-hydroxymethyl-7,8-dihydropteridine
   2-Amino-4-hydroxy-6-hydroxymethyl-7,8-dihydropteridine_C7H9N5O2 + ATP_C10H16N5O13P3 → AMP_C10H14N5O7P + 2-Amino-7,8-dihydro-4-hydroxy-6-(diphosphooxymethyl)pteridine_C7H11N5O8P2  (cytosol)
   Genes: PICST_66087

519. 2-Amino-4-hydroxy-6-hydroxymethyl-7,8-dihydropteridine-
   4-Aminobenzoate_C7H7NO2 + 2-Amino-7,8-dihydro-4-hydroxy-6-(diphosphooxymethyl)pteridine_C7H11N5O8P2 → Dihydropteroate_C14H14N6O3 + Diphosphate_P2H4O7  (cytosol)
   Genes: PICST_66087

520. Glycerone phosphate phosphohydrolase
   H2O_H2O + Glycerone phosphate_C3H7O6P → Glycerone_C3H6O3 + Orthophosphate_H3PO4  (cytosol)
   Genes: PICST_43722 or PICST_82654

521. ATP:glycerone phosphotransferase
   Glycerone_C3H6O3 + ATP_C10H16N5O13P3 → ADP_C10H15N5O10P2 + Glycerone phosphate_C3H7O6P  (cytosol)
   Genes: PICST_31117 or PICST_53027 or PICST_57462

522. glycerone phosphate:iminosuccinate alkyltransferase (cyclizing)
   Glycerone phosphate_C3H7O6P + Iminoaspartate_C4H5NO4 → 2 H2O_H2O + Orthophosphate_H3PO4 + Pyridine-2,3-dicarboxylate_C7H5NO4  (cytosol)

523. Trehalose-6-phosphate phosphohydrolase
   H2O_H2O + alpha,alpha'-Trehalose 6-phosphate_C12H23O14P → Orthophosphate_H3PO4 + alpha,alpha-Trehalose_C12H22O11  (cytosol)
   Genes: PICST_79118

524. alpha,alpha-trehalose glucohydrolase
   H2O_H2O + alpha,alpha-Trehalose_C12H22O11 → 2 alpha-D-Glucose_C6H12O6  (cytosol)
   Genes: PICST_64968 or PICST_80169

525. 1,4-alpha-D-Glucan:1,4-alpha-D-glucan 4-alpha-D-glycosyltransferase
   alpha-D-Glucose_C6H12O6 + Amylose → Maltose_C12H22O11  (cytosol)
   Genes: PICST_74319

526. maltose glucohydrolase
   H2O_H2O + Maltose_C12H22O11 → 2 alpha-D-Glucose_C6H12O6  (cytosol)
   Genes: PICST_29292 or PICST_42120 or PICST_56703 or PICST_60352 or PICST_62666 or PICST_78743

527. D-Glucose 1-epimerase
   alpha-D-Glucose_C6H12O6 ⇌ beta-D-Glucose_C6H12O6  (cytosol)
   Genes: PICST_76750

528. L-Histidinol-phosphate phosphohydrolase
   L-Histidinol phosphate_C6H12N3O4P + H2O_H2O → L-Histidinol_C6H11N3O + Orthophosphate_H3PO4  (cytosol)
   Genes: PICST_33066

529. 1D-myo-Inositol 3-phosphate phosphohydrolase
   H2O_H2O + 1D-myo-Inositol 3-phosphate_C6H13O9P → myo-Inositol_C6H12O6 + Orthophosphate_H3PO4  (cytosol)

530. O-phospho-L-serine phosphohydrolase
   O-Phospho-L-serine_C3H8NO6P + H2O_H2O → L-Serine_C3H7NO3 + Orthophosphate_H3PO4  (cytosol)
   Genes: PICST_40365

531. L-serine hydro-lyase (adding indole; L-tryptophan-forming)
   L-Serine_C3H7NO3 + Indole_C8H7N → L-Tryptophan_C11H12N2O2 + H2O_H2O  (cytosol)
   Genes: PICST_69669

532. L-tryptophan:oxygen 2-oxidoreductase (decarboxylating)
   Oxygen_O2 + L-Tryptophan_C11H12N2O2 → CO2_CO2 + (Indol-3-yl)acetamide_C10H10N2O + H2O_H2O  (cytosol)

533. Indole-3-acetamide amidohydrolase
   (Indol-3-yl)acetamide_C10H10N2O + H2O_H2O → NH3_NH3 + Indole-3-acetate_C10H9NO2  (cytosol)
   Genes: PICST_28949 or PICST_43525 or PICST_47832 or PICST_48268 or PICST_86089 or PICST_87495 or PICST_88820

534. Transferases
   Indole_C8H7N ⇌ Indole-3-acetate_C10H9NO2  (cytosol)

535. Phosphatidyl-myo-inositol-4,5-bisphosphate 4-phosphohydrolase
   H2O_H2O + 1-Phosphatidyl-D-myo-inositol 4,5-bisphosphate_C11H19O19P3R2 → 1-Phosphatidyl-1D-myo-inositol 4-phosphate_C11H18O16P2R2 + Orthophosphate_H3PO4  (cytosol)
   Genes: PICST_58872 and PICST_82710

536. ATP:1-phosphatidyl-1D-myo-inositol-4-phosphate 5-phosphotransferase
   ATP_C10H16N5O13P3 + 1-Phosphatidyl-1D-myo-inositol 4-phosphate_C11H18O16P2R2 → ADP_C10H15N5O10P2 + 1-Phosphatidyl-D-myo-inositol 4,5-bisphosphate_C11H19O19P3R2  (cytosol)
   Genes: PICST_59054 and PICST_64487